Pathway figure: Diesel exhaust particles induce human umbilical vein endothelial cells apoptosis by accumulation of autophagosomes and caspase-8 activation
Paper: Diesel exhaust particles induce human umbilical vein endothelial cells apoptosis by accumulation of autophagosomes and caspase-8 activation. Geun-Young Kim, et al. Sci Rep. 2022;12:16492. PMC9529885, F7
Possible Homo sapiens genes, matched automatically to the figure's text: STX17, YKT6, SNAP29, VAMP8, STX7

Caption: Schematic model for DEP-induced ECs apoptosis. In response to DEP exposure, HUVECs initiate the autophagic pathway, form the autophagosome, and increase lysosomal activity. However, DEP suppress expression of several SNARE proteins and block autophagosome maturation, leading to caspase-8 activation and subsequent caspase-3-dependent apoptosis.
